7-cyano-7-deazaguanine biosynthesis in Desulforudis audaxviator (strain MP104C)

Class: Purine metabolism

Member: 7-cyano-7-deazaguanine synthase, gene queC (Daud_1236), UniProt B1I3W2, EC 6.3.4.20
  7-carboxy-7-carbaguanine + NH4(+) + 2 ATP => 7-cyano-7-carbaguanine + 2 AMP + 2 diphosphate + 2 H(+) [RHEA:27982]
  7-carboxy-7-carbaguanine + ATP + H(+) => 7-carboxyadenylyl-7-carbaguanine + diphosphate [RHEA:85175]
  7-carboxyadenylyl-7-carbaguanine + NH4(+) => 7-amido-7-carbaguanine + AMP + 2 H(+) [RHEA:85179]
  7-amido-7-carbaguanine + ATP => 7-iminomethyladenylyl-7-carbaguanine + diphosphate [RHEA:85183]
  7-iminomethyladenylyl-7-carbaguanine => 7-cyano-7-carbaguanine + AMP + H(+) [RHEA:85187]
  Cofactors: Zn(2+)
  Evidence for the pathway: by sequence model
